# SIN3A (SIN3 transcription regulator family member A)

Organism: Homo sapiens
Source: OmniPath curated transcription factor targets

Targets, with the resources that list them (293):
- ABHD4: ENCODE-proximal
- ACTB: ENCODE-proximal
- ADGRG5: ENCODE-distal
- AJUBA: ENCODE-proximal
- AKR1C1: ENCODE-distal
- AKR1C3: ENCODE-distal
- ANKRD30BL: ENCODE-proximal
- APOH: ENCODE-distal
- ARHGAP24: ENCODE-distal
- ARL6IP1: ENCODE-proximal
- ARVCF: ENCODE-proximal
- ASCL1: ENCODE-distal
- ASPSCR1: ENCODE-distal
- AURKA: ENCODE-proximal
- BAG6: ENCODE-proximal
- BCL2L2: ENCODE-proximal
- BCR: ENCODE-proximal
- BLOC1S1: ENCODE-proximal
- BRCA1: ENCODE-distal, ENCODE-proximal
- BRD9 (bromodomain containing 9): ENCODE-proximal
- C6orf47: ENCODE-proximal
- C9orf78: ENCODE-proximal
- CARD8: ENCODE-distal
- CCDC116: ENCODE-proximal
- CCDC85B: ENCODE-proximal
- CCDC86: ENCODE-proximal
- CCL22: ENCODE-distal
- CD19: ENCODE-distal
- CD68: ENCODE-proximal
- CD7: ENCODE-distal
- CD79A: ENCODE-distal
- CDC45: ENCODE-proximal
- CDC6 (cell division cycle 6): ENCODE-proximal
- CDCA3: ENCODE-proximal
- CEACAM1: ENCODE-distal
- CEACAM21: ENCODE-distal
- CEACAM5: ENCODE-distal
- CEACAM6: ENCODE-distal
- CELSR3: ENCODE-proximal
- CFAP144: ENCODE-proximal
- CFAP61: ENCODE-proximal
- CKAP2L: ENCODE-proximal
- CLCN6: ENCODE-proximal
- CLIC1: ENCODE-proximal
- CLTC: ENCODE-distal
- CNFN: ENCODE-distal
- CNST: ENCODE-proximal
- COG7 (component of oligomeric golgi complex 7): ENCODE-proximal
- COMT: ENCODE-proximal
- COQ4: ENCODE-proximal
- CPEB4: ENCODE-proximal
- CRKL: ENCODE-proximal
- CSAG1: ENCODE-distal
- CSNK2B: ENCODE-proximal
- CSTF1: ENCODE-proximal
- CTAG2: ENCODE-distal
- CTU2: ENCODE-proximal
- CYB5R4: ENCODE-proximal
- DAD1 (defender against cell death 1): ENCODE-proximal
- DANCR: ENCODE-proximal
- DCAF11 (DDB1 and CUL4 associated factor 11): ENCODE-proximal
- DDAH2: ENCODE-proximal
- DDX21: ENCODE-proximal
- DDX5: ENCODE-proximal
- DGCR8: ENCODE-proximal
- DHRS1: ENCODE-proximal
- DHRS2: ENCODE-proximal
- DMPK: ENCODE-distal
- DPEP1: ENCODE-distal
- DPH1: ENCODE-proximal
- DSCR4: ENCODE-distal
- DSCR8: ENCODE-distal
- DYNC2I1: ENCODE-proximal
- E2F1: CollecTRI, TRRUST; PMID 16254079
- E2F3: ENCODE-proximal
- EARS2: ENCODE-proximal
- EBI3 (Epstein-Barr virus induced 3): ENCODE-distal
- EGR1: ENCODE-proximal
- EMC3: ENCODE-proximal
- EMC9: ENCODE-proximal
- EPB41L2: ENCODE-distal
- ERBB3: ENCODE-distal
- ERI2: ENCODE-proximal
- ETFB: ENCODE-distal
- FAM161A: ENCODE-proximal
- FAM78A: ENCODE-proximal
- FANCD2: ENCODE-proximal
- FBXO33 (F-box protein 33): ENCODE-proximal
- FTL: ENCODE-proximal
- G2E3: ENCODE-proximal
- GABARAP: ENCODE-proximal
- GAPDH: ENCODE-proximal
- GMPR2: ENCODE-proximal
- GNB1L (G protein subunit beta 1 like): ENCODE-proximal
- GNPTG: ENCODE-proximal
- GP1BB: ENCODE-proximal
- GPANK1: ENCODE-proximal
- GPX2: ENCODE-distal
- H1-2: ENCODE-proximal
- H1-4: ENCODE-proximal
- H2AC12: ENCODE-proximal
- H2AC17: ENCODE-proximal
- H2AC20 (H2A clustered histone 20): ENCODE-proximal
- H2AC21: ENCODE-proximal
- H2AC6: ENCODE-proximal
- H2AC7: ENCODE-proximal
- H2AC8: ENCODE-proximal
- H2BC11: ENCODE-proximal
- H2BC12: ENCODE-proximal
- H2BC17: ENCODE-proximal
- H2BC21: ENCODE-proximal
- H2BC5: ENCODE-proximal
- H2BC6: ENCODE-proximal
- H3-3B: ENCODE-proximal
- H3C3: ENCODE-proximal
- H4C9: ENCODE-proximal
- HCFC1: ENCODE-distal
- HERC5: ENCODE-distal
- HIRA: ENCODE-proximal
- HSP90AB1: ENCODE-proximal
- HSPA1B: ENCODE-proximal
- HSPA5: ENCODE-proximal
- ICAM4: ENCODE-distal
- ICAM5: ENCODE-distal
- ID1: ENCODE-proximal
- ID2: ENCODE-proximal
- IER2: ENCODE-proximal
- IPO4 (importin 4): ENCODE-proximal
- ITGAL: ENCODE-distal
- ITGB1BP1 (integrin subunit beta 1 binding protein 1): ENCODE-distal
- JUNB: ENCODE-proximal
- KIF9: ENCODE-proximal
- KLF1: ENCODE-distal
- KLHL18: ENCODE-proximal
- KLHL22: ENCODE-proximal
- KLK3: CollecTRI, SIGNOR, TRRUST; PMID 16254079
- KNOP1: ENCODE-proximal
- LAT: ENCODE-distal
- LIN28A (lin-28 RNA binding posttranscriptional regulator A): ENCODE-proximal
- LSR: ENCODE-distal
- MAGEA12: ENCODE-distal
- MAGEA2B: ENCODE-distal
- MAGEA3: ENCODE-distal
- MAP4K1: ENCODE-distal
- MAPK1: ENCODE-proximal
- MARCHF8: ENCODE-proximal
- MBD6: ENCODE-proximal
- MCM7: ENCODE-proximal
- MCM8: ENCODE-proximal
- MED15: ENCODE-proximal
- METAP1D: ENCODE-proximal
- MGME1 (mitochondrial genome maintenance exonuclease 1): ENCODE-proximal
- MIR22HG: ENCODE-proximal
- MIR7-3HG: ENCODE-proximal
- MRPL40: ENCODE-proximal
- MTFR2: ENCODE-proximal
- MTHFR: ENCODE-proximal
- MTRNR2L1: ENCODE-proximal
- MYEOV: ENCODE-distal
- MYL11: ENCODE-distal
- NBPF1: ENCODE-proximal
- NEDD8: ENCODE-proximal
- NEU1: ENCODE-proximal
- NEUROD4: ENCODE-proximal
- NFKBIA: ENCODE-proximal
- NLE1: ENCODE-proximal
- NME1: ENCODE-proximal
- NOP9: ENCODE-proximal
- NOTUM: ENCODE-distal
- NPAS4: ENCODE-proximal
- NUBPL: ENCODE-proximal
- NUDT3: ENCODE-distal
- NUP214: ENCODE-proximal
- ORC6: ENCODE-proximal
- OSER1: ENCODE-proximal
- P2RX6: ENCODE-proximal
- PCNA: ENCODE-proximal
- PDE4DIP: ENCODE-proximal
- PHF19: ENCODE-proximal
- PI4KA: ENCODE-proximal
- PLK1: ENCODE-proximal
- PMF1: ENCODE-proximal
- PMM2: ENCODE-proximal
- PNN: ENCODE-proximal
- PPAN: ENCODE-proximal
- PPIL2: ENCODE-proximal
- PPM1F: ENCODE-proximal
- PPM1K: ENCODE-distal
- PPP1R3E: ENCODE-proximal
- PPP2R3C: ENCODE-proximal
- PPP2R5C: ENCODE-distal
- PRADC1: ENCODE-proximal
- PRAME: ENCODE-proximal
- PRKCB (protein kinase C beta): ENCODE-distal
- PRMT1: ENCODE-distal
- PRMT5: ENCODE-proximal
- PRORP: ENCODE-proximal
- PRR11: ENCODE-proximal
- PSMA6: ENCODE-proximal
- PSME1: ENCODE-proximal
- PSME2: ENCODE-proximal
- PTGIR: ENCODE-distal
- QTRT1: ENCODE-proximal
- RAD51: ENCODE-proximal
- RANBP1: ENCODE-proximal
- RBM39 (RNA binding motif protein 39): ENCODE-proximal
- RCC1 (regulator of chromosome condensation 1): ENCODE-proximal
- RNF166: ENCODE-proximal
- RNF31: ENCODE-proximal
- RPS2: ENCODE-proximal
- RRM2: ENCODE-proximal
- RSPH14: ENCODE-proximal
- RTL10: ENCODE-proximal
- RYR1: ENCODE-distal
- S100PBP: ENCODE-proximal
- SCFD1 (sec1 family domain containing 1): ENCODE-proximal
- SCFD2: ENCODE-proximal
- SDF2L1: ENCODE-proximal
- SERPINA1: ENCODE-distal
- SGPP2: ENCODE-distal
- SHCBP1: ENCODE-proximal
- SHQ1: ENCODE-proximal
- SKA2: ENCODE-proximal
- SLC25A1: ENCODE-proximal
- SLC35B2: ENCODE-proximal
- SLC39A5: ENCODE-distal
- SLC3A2: ENCODE-proximal
- SLC7A5P2: ENCODE-proximal
- SNAP29: ENCODE-proximal
- SNHG12: ENCODE-proximal
- SNX5: ENCODE-proximal
- SRP54: ENCODE-proximal
- STAT1: ENCODE-proximal
- STAT5A: ENCODE-distal
- STRN3: ENCODE-proximal
- STX10 (syntaxin 10): ENCODE-proximal
- STX5: ENCODE-proximal
- SYNJ1: ENCODE-proximal
- TAF5L: ENCODE-proximal
- TANGO2: ENCODE-proximal
- TFB2M: ENCODE-proximal
- TGIF1: ENCODE-proximal
- THADA: ENCODE-proximal
- THAP7 (THAP domain containing 7): ENCODE-proximal
- TINF2 (TERF1 interacting nuclear factor 2): ENCODE-proximal
- TKTL1: ENCODE-distal
- TM9SF1: ENCODE-proximal
- TMEM186: ENCODE-proximal
- TMT1B: ENCODE-distal
- TOP3B (DNA topoisomerase III beta): ENCODE-proximal
- TPD52L2: ENCODE-proximal
- TPH2: ENCODE-proximal
- TRAPPC6B: ENCODE-proximal
- TRIP13: ENCODE-proximal
- TRMT1: ENCODE-proximal
- TRMT2A: ENCODE-proximal
- TRMT6 (tRNA methyltransferase 6 non-catalytic subunit): ENCODE-proximal
- TRUB2: ENCODE-proximal
- TSPOAP1: ENCODE-proximal
- TSR3: ENCODE-proximal
- TXNRD2: ENCODE-proximal
- UBAC1: ENCODE-distal
- UBE2L3: ENCODE-proximal
- UBFD1: ENCODE-proximal
- UCKL1: ENCODE-proximal
- UFD1: ENCODE-proximal
- UGP2: ENCODE-proximal
- UNC45B: ENCODE-proximal
- UNK (unk zinc finger): ENCODE-proximal
- URB1: ENCODE-proximal
- URB2: ENCODE-proximal
- USP20: ENCODE-distal, ENCODE-proximal
- UTP20 (UTP20 small subunit processome component): ENCODE-proximal
- VARS1: ENCODE-proximal
- WASHC2C: ENCODE-proximal
- WDPCP: ENCODE-proximal
- WDR4: ENCODE-proximal
- WDR46: ENCODE-proximal
- WDR74: ENCODE-proximal
- WDR81: ENCODE-proximal
- XKR7: ENCODE-proximal
- YDJC: ENCODE-proximal
- YPEL1: ENCODE-proximal
- ZC3H10 (zinc finger CCCH-type containing 10): ENCODE-proximal
- ZNF143: ENCODE-proximal
- ZNF280A (zinc finger protein 280A): ENCODE-proximal
- ZNF280B: ENCODE-proximal
- ZNF460: ENCODE-distal
- ZNF587: ENCODE-distal
- ZNF595: ENCODE-proximal
- ZNF718: ENCODE-proximal
- ZNF805: ENCODE-distal
- ZNFX1: ENCODE-proximal
